Type: protein
Organism: Homo sapiens

Targets:
- [this protein] up-regulates Acrosome_assembly (phenotype) (indirect). PMID 19545932
- [this protein] up-regulates the activity of SH3GL3 by binding. PMID 19545932

Regulator: DYDC1
Identifier: Q8WWB3
Protein name: DPY30 domain-containing protein 1